Organism: Homo sapiens
Source: CollecTRI2
Regulator class: other regulator or complex
Content: signed links from curated resources and from text mining of abstracts (ExTRI2); counts in brackets are statements of an increase or a decrease

Activated targets (1):
- KCNH2 (potassium voltage-gated channel subfamily H member 2): GOA; PMID 25281747

Regulator: RNF207 (ring finger protein 207)
